IGF1-mediated signaling via IGF1R receptor (Human)
Organism: Homo sapiens
Type: Gene Ontology causal activity model

Activities in causal order:
1. growth factor activity, enabled by IGF1 [direct assay: PMID 9722506]
   input: IGF1R [PMID 22351760]
   occurs in: extracellular region [PMID 17119061]
   part of: insulin-like growth factor receptor signaling pathway [PMID 22351760]
   directly positively regulates (+) step 2 (IGF1R insulin-like growth factor receptor activity) [evidence: GO_REF:0000043]
2. insulin-like growth factor receptor activity, enabled by IGF1R [direct assay: PMID 7679099]
   input: IRS1 [PMID 17827393]; IRS2 [PMID 17827393]
   occurs in: plasma membrane [PMID 7679099]
   part of: insulin-like growth factor receptor signaling pathway [PMID 7679099]
   directly positively regulates (+) step 4 (IRS1 signaling adaptor activity) [direct assay: PMID 7679099]; step 3 (IRS2 signaling adaptor activity) [direct assay: PMID 7679099]
3. signaling adaptor activity, enabled by IRS2 [direct assay: PMID 15316008]
   occurs in: cytoplasm [PMID 28320862]
   part of: insulin-like growth factor receptor signaling pathway [PMID 17827393]
4. signaling adaptor activity, enabled by IRS1 [direct assay: PMID 16878150, PMID 7493946]
   occurs in: cytoplasm [GO_REF:0000024]
   part of: insulin-like growth factor receptor signaling pathway [PMID 7541045]

Gene products: IGF1, IGF1R, IRS1, IRS2